CellML model, repository ModelEngineering/ExplorerSB: A computational model of the ionic currents, Ca2+ dynamics and action potentials underlying contraction of isolated uterine smooth muscle

Publication: PMID 21559514

This CellML model is based on a translation of the original C code. The equations are validated using OpenCell and all units are consistent. The model can be run in both OpenCell (version 0.8) and OpenCOR (version 0.4) environments using any of the integration methods. To recreate the published results, for example figure 12 from the original paper, apply a suitable stimulating current and integrate the model for a total 10 sec with a time step of 0.02 ms.
ABSTRACT: Uterine contractions during labor are discretely regulated by rhythmic action potentials (AP) of varying duration and form that serve to determine Ca2+ -dependent force production. We have employed a computational biology approach to develop a fuller understanding of the complexity of excitation-contraction coupling of uterine smooth muscle cells (USMC). Our overall aim is to establish a mathematical platform of sufficient biophysical detail to quantitatively describe known uterine E-C coupling parameters and thereby inform future empirical investigations of physiological and pathophysiological mechanisms governing normal and dysfunctional labors. From published and unpublished data we construct mathematical models for thirteen ionic currents of USMCs: Ca2+ currents (L- and T-type), Na+ current, and hyperpolarization-activated current, three voltage-gated K+ currents, Ca2+ -activated K+ current,Ca2+ -activated Cl- current, non-specific cation current, Na+ -Ca2+ exchanger, Na+ -K+ pump and background current. The magnitudes and kinetics of each current system in a spindle shaped single cell with a specified surface area:volume ratio is described by differential equations, in terms of maximal conductances, electrochemical gradient, voltage-dependent activation/inactivation gating variables and temporal changes in intracellular Ca2+ computed from known Ca2+ fluxes. These quantifications are validated by the reconstruction of the individual experimental ionic currents obtained under voltage-clamp. Phasic contraction is modelled in relation to the time constant of changing [Ca2+ ]i . This integrated model is validated by its reconstruction of the different action potential configurations of USMCs (spikes,plateau and bursts of spikes), the change from bursting to plateau type AP produced by estradiol, and of simultaneous experimental recordings of spontaneous AP, [Ca2+ ]i and phasic force. In summary, our advanced mathematical model provides a powerful tool to investigate the physiological ionic mechanisms underlying the genesis of uterine electrical excitation-contraction coupling of labor and parturition. This will furnish the evolution of descriptive and predictive quantitative models of myometrial electrogenesis at the whole cell and tissue levels.
The original paper reference is cited below:
A computational model of the ionic currents, Ca2+ dynamics and action potentials underlying contraction of isolated uterine smooth muscle. Wing-Chiu Tong, Cecilia Y. Choi, Sanjay Kharche, Arun V. Holden, Henggui Zhang and Michael J. Taggart, 2011, PLoS One, 6(4), e18685. PubMed ID: 21559514

Component interface
  values: I_hold = 0 pA per pF, I_test = -0.5 pA per pF, test_start = 1000 msec, test_end = 3000 msec
  Ist = {I_test if time > test_start and time < test_end; otherwise I_hold}
Component environment
  values: time = 0 msec
Component membrane_potential
  values: v = -53.9092 mV
  I_Ca_tot = ical + icat + insca
  I_tot = ina + ih + inaca + inak + ical + icat + icl + ik1 + ik2 + ika + iBKa + iBKab + insna + insk + insca + ib
  d(v)/dtime = -(I_tot + Ist)
Component Ca_Concentrations
  values: cai = 0.000116188 mM, conversion = 1000 mM to M
  J_Ca_mem = AV * Cm * buff / (zca * frdy) * I_Ca_tot
  jcamem_plot = J_Ca_mem * conversion
  jpmca_plot = jpmca * conversion
  jnaca_plot = jnaca * conversion
  J_tot = J_Ca_mem + jnaca + jpmca
  d(cai)/dtime = -J_tot
Component parameters
  ki = 140
  nai = 4
  cli = 46
  ko = 6
  cao = 2.5
  nao = 130
  clo = 130
  mgo = 0.5
  buff = 0.015
  AV = 4
  zca = 2
  zna = 1
  zk = 1
  R = 8314
  frdy = 96485
  temp = 308
  Cm = 1
  gna = 0
  gcal = 0.6
  ecal = 45
  kmca = 0.001
  gcat = 0.058
  ecat = 42
  gkca = 0.8
  gb = 0.004
  gk1 = 0.52
  gk2 = 0.032
  gbka = 0.2
  gbkab = 0.1
  gka = 0.16
  gcl = 0.1875
  gh = 0.0542
  gns = 0.0123
  PnsK = 1.3
  PnsNa = 0.9
  PnsCa = 0.89
  PnsCs = 1
  gnsCa = 0.5
  gnsNa = 1
  gnsK = 1.19
  gnsCs = 1.6
  ginak = 1.7
  nakKmko = 2
  nakKmnai = 22
  PK = 1
  PNa = 0.35
  Jpmca = 3.5e-07
  Kmpmca = 0.0005
  npmca = 2
  Jnaca = 3.5e-06
  Kmallo = 0.0003
  nallo = 4
  ksat = 0.27
  xgamma = 0.35
  Kmnai = 30
  Kmcai = 0.007
  Kmnao = 87.5
  Kmcao = 1.3
  Fmax = 3
  FKm = 161.301
  Fn = 3.60205
  vFRT = v * frdy / (R * temp)
  ena = R * temp / frdy * ln(nao / nai)
  ek = R * temp / frdy * ln(ko / ki)
  eh = R * temp / frdy * ln((ko + PNa / PK * nao) / (ki + PNa / PK * nai))
  ecl = R * temp / frdy * ln(cli / clo)
  enscc = R * temp / frdy * ln((PnsK * ko + PnsNa * nao + 4 * PnsCa * cao / (1 + exp(vFRT))) / (PnsK * ki + PnsNa * nai + 4 * PnsCa * cai / (1 + exp(vFRT))))
Component Ca_dependent_Force
  values: conversion = 1e-06 nM to mM, w = 0.234524
  wss = 1 / (1 + (FKm * conversion / cai)^Fn)
  wtc = 4000 * (0.234845 + (1 - 0.234845) / (1 + (cai / (FKm * conversion))^Fn))
  Force = Fmax * (w - 0.2345)
  d(w)/dtime = (wss - w) / wtc
Component I_Na
  values: m = 0.125352, h = 0.404599
  mss = 1 / (1 + exp((-(v + 35.9584)) / 9.24013))
  hss = 1 / (1 + exp((v + 57) / 8))
  mtc = 0.25 + 7 / (1 + exp((v + 38) / 10))
  htc = 0.9 + 1002.85 / (1 + ((v + 47.5) / 1.5)^2)
  ina = gna * m * m * m * h * (v - ena)
  d(m)/dtime = (mss - m) / mtc
  d(h)/dtime = (hss - h) / htc
Component I_CaL
  values: d = 0.0103696, f1 = 0.906594, f2 = 0.906597
  fca = 1 / (1 + (cai / kmca)^4)
  dss = 1 / (1 + exp((-(v + 22)) / 7))
  fss = 1 / (1 + exp((v + 38) / 7))
  dtc = 2.29 + 5.7 / (1 + ((v + 29.97) / 9)^2)
  f1tc = 12
  f2tc = 90.9699 * (1 - 1 / ((1 + exp((v + 13.9629) / 45.3782)) * (1 + exp((-(v + 9.49866)) / 3.3945))))
  ical = gcal * fca * d * d * (0.8 * f1 + 0.2 * f2) * (v - ecal)
  d(d)/dtime = (dss - d) / dtc
  d(f1)/dtime = (fss - f1) / f1tc
  d(f2)/dtime = (fss - f2) / f2tc
Component I_CaT
  values: b = 0.508118, g = 0.0358257
  bss = 1 / (1 + exp((-(v + 54.23)) / 9.88))
  gss = 0.02 + 0.98 / (1 + exp((v + 72.978) / 4.64))
  btc = 0.45 + 3.9 / (1 + ((v + 66) / 26)^2)
  gtc = 150 * (1 - 1 / ((1 + exp((v - 417.43) / 203.18)) * (1 + exp((-(v + 61.11)) / 8.07))))
  icat = gcat * b * b * g * (v - ecat)
  d(b)/dtime = (bss - b) / btc
  d(g)/dtime = (gss - g) / gtc
Component I_b
  ib = gb * (v - ek)
Component I_K1
  values: q = 0.206036, r1 = 0.192224, r2 = 0.19328
  qss = 0.978613 / (1 + exp((-(v + 18.6736)) / 26.6606))
  rss = 1 / (1 + exp((v + 63) / 6.3))
  qtc = 500 / (1 + ((v + 60.71) / 15.79)^2)
  r1tc = 5000 / (1 + ((v + 62.7133) / 35.8611)^2)
  r2tc = 30000 + 220000 / (1 + exp((v + 22) / 4))
  ik1 = gk1 * q * q * (0.38 * r1 + 0.63 * r2) * (v - ek)
  d(q)/dtime = (qss - q) / qtc
  d(r1)/dtime = (rss - r1) / r1tc
  d(r2)/dtime = (rss - r2) / r2tc
Component I_K2
  values: p = 0.117407, k1 = 0.996839, k2 = 0.996841
  pss = 0.948 / (1 + exp((-(v + 17.91)) / 18.4))
  kss = 1 / (1 + exp((v + 21.2) / 5.7))
  ptc = 100 / (1 + ((v + 64.1) / 28.67)^2)
  k1tc = 1000000 * (1 - 1 / ((1 + exp((v - 315) / 50)) * (1 + exp((-(v + 74.9)) / 8))))
  k2tc = 2500000 * (1 - 1 / ((1 + exp((v - 132.868) / 25.3992)) * (1 + exp((-(v + 24.9203)) / 2.67915))))
  ik2 = gk2 * p * p * (0.75 * k1 + 0.25 * k2) * (v - ek)
  d(p)/dtime = (pss - p) / ptc
  d(k1)/dtime = (kss - k1) / k1tc
  d(k2)/dtime = (kss - k2) / k2tc
Component I_Ka
  values: s = 0.0307583, x = 0.0878524
  sss = 1 / (1 + exp((-(v + 27.79)) / 7.57))
  xss = 0.02 + 0.98 / (1 + exp((v + 69.5) / 6))
  stc = 17 / (1 + ((v + 20.5232) / 35)^2)
  xtc = 7.5 + 10 / (1 + ((v + 34.1765) / 120)^2)
  ika = gka * s * x * (v - ek)
  d(s)/dtime = (sss - s) / stc
  d(x)/dtime = (xss - x) / xtc
Component I_BKa
  values: conversion = 1000 mM to M, xa = 0.000356913
  xass_z = (-0.749234) / (1 + ((cai * conversion - 0.0630535) / 0.161942)^2) + 8.38384 / (1 + ((cai * conversion + 1538.29) / 739.057)^2)
  xass_vh = 5011.47 / (1 + ((cai * conversion + 0.237503) / 0.000239278)^0.42291) - 37.5137
  xass = 1 / (1 + exp((-xass_z) * frdy * (v - xass_vh) / (R * temp)))
  xatc = 2.40914 / (1 + ((v - 158.779) / (-52.1497))^2)
  iBKa = gkca * gbka * xa * (v - ek)
  d(xa)/dtime = (xass - xa) / xatc
Component I_BKab
  values: conversion = 1000 mM to M, xab = 0.00222046
  xabss_z = (-0.681249) / (1 + ((cai * conversion - 0.218988) / 0.428335)^2) + 1.40001 / (1 + ((cai * conversion + 228.71) / 684.946)^2)
  xabss_vh = 8540.23 / (1 + ((cai * conversion + 0.401189) / 0.00399115)^0.668054) - 109.275
  xabss = 1 / (1 + exp((-xabss_z) * frdy * (v - xabss_vh) / (R * temp)))
  xabtc = 13.8049 / (1 + ((v - 153.019) / 66.4952)^2)
  iBKab = gkca * gbkab * xab * (v - ek)
  d(xab)/dtime = (xabss - xab) / xabtc
Component I_h
  values: y = 0.00260486
  yss = 1 / (1 + exp((v + 105.39) / 8.6553))
  ya = 3.5e-06 * exp((-0.0497) * v)
  yb = 0.04003 * exp(0.05211 * v)
  ytc = 1 / (ya + yb)
  ih = gh * y * (v - eh)
  d(y)/dtime = (yss - y) / ytc
Component I_Cl
  values: c = 0.000376441
  K1cl = 0.0006 * exp(2.53 * vFRT)
  K2cl = 0.1 * exp((-5) * vFRT)
  css = 1 / (1 + K2cl * ((K1cl / cai)^2 + K1cl / cai + 1))
  ctc = -160 + 210 / (1 + exp((v + 4.56) / 11.62)) + 170 / (1 + exp((-(v + 25.5)) / 11.62))
  icl = gcl * c * (v - ecl)
  d(c)/dtime = (css - c) / ctc
Component I_ns
  values: tinyamount = 1e-08 mM
  fmg = 0.108043 + 0.903902 / (1 + (mgo / 0.281007)^1.29834)
  gs_nao = 1 / 0.0123 * 0.03 / (1 + (150 / (nao + tinyamount))^2)
  gs_ko = 1 / 0.0123 * 0.03 / (1 + (150 / (ko + tinyamount))^2)
  gs_cao = 1 / 0.000525 * 0.03 / (1 + (150 / (cao + tinyamount))^2)
  insca = fmg * gs_cao * gnsCa * gns * (v - enscc)
  insna = fmg * gs_nao * gnsNa * gns * (v - enscc)
  insk = fmg * gs_ko * gnsK * gns * (v - enscc)
Component I_NaK
  fnak = 1 / (1 + 0.1245 * exp((-0.1) * vFRT) + 0.00219 * exp(nao / 49.71) * exp((-1.9) * vFRT))
  knak = 1 / (1 + (nakKmko / ko)^1.5)
  nnak = 1 / (1 + (nakKmnai / nai)^2)
  inak = ginak * knak * nnak * fnak
Component I_NaCa
  values: inaca_sign = -1
  inaca = 0.5 * zca * frdy / (AV * Cm * buff) * inaca_sign * jnaca
Component J_NaCa
  values: jnaca_sign = -1
  f1naca = exp((xgamma - 1) * vFRT)
  f2naca = exp(xgamma * vFRT)
  fallo = 1 / (1 + (Kmallo / cai)^nallo)
  naca_Eup = nai^3 * cao * f2naca - nao^3 * cai * f1naca
  naca_Ed1 = 1 + ksat * f1naca
  naca_Ed2 = Kmcao * nai^3 + Kmnao^3 * cai + Kmnai^3 * cao * (1 + cai / Kmcai)
  naca_Ed3 = cao * nai^3 + nao^3 * cai + nao^3 * Kmcai * (1 + (nai / Kmnai)^3)
  jnaca = jnaca_sign * Jnaca * fallo * naca_Eup / (naca_Ed1 * (naca_Ed2 + naca_Ed3))
Component J_PMCA
  jpmca = Jpmca / (1 + (Kmpmca / cai)^npmca)